PYL-tRNA (cpd27824) in ModelSEED biochemistry

formula C28H35N11O21P3R, charge -2; SMILES *OP(=O)(O)OC[C@H]1O[C@@H](n2ccc(N)nc2=O)[C@H](O)[C@@H]1OP(=O)([O-])OC[C@H]1O[C@@H](n2ccc(N)nc2=O)[C@H](O)[C@@H]1OP(=O)([O-])OC[C@H]1O[C@@H](n2cnc3c(N)ncnc32)[C@H](O)[C@@H]1O

Synonyms: a tRNAPyl

MetaCyc PYL-tRNA

Consumed in:
- ATP + L-Lysine + PYL-tRNA <=> PPi + AMP + H+ + Lysyl-PYL-tRNAs (rxn18996, EC 6.1.1.25)
- ATP + Pyrrolysine + PYL-tRNA <=> PPi + AMP + H+ + Charged-PYL-tRNAs (rxn18997, EC 6.1.1.26)